VEGFD
Organism: Homo sapiens
Identifier: O43915
Protein name: Vascular endothelial growth factor D

Regulation collected from pathway and interaction resources:
- FLT4 (Vascular endothelial growth factor receptor 3) acts on VEGFD [BioGRID, CellCall, CellPhoneDB, HINT, HPRD, PhosphoPoint, Wang; PMID 11279005, 18593464, 9435229]
- HNF4A (Hepatocyte nuclear factor 4-alpha) acts on VEGFD [SPIKE; PMID 18199540]
- KDR (Vascular endothelial growth factor receptor 2) acts on VEGFD [CellCall, CellPhoneDB, HPRD, PhosphoPoint; PMID 9435229]
- Signalling regulators without a cited paper, each activates VEGFD: EPAS1, ETS1, FOS, HIF1A, JUN, MYC, NFKB1, RELA, STAT1, STAT3 [Wang]
- FOS (Protein c-Fos) induces transcription of VEGFD [ExTRI, KEGG, NTNU.Curated, TRRUST, DoRothEA confidence A; PMID 19136250, 23157741]
- JUN (Transcription factor Jun) induces transcription of VEGFD [ExTRI, KEGG, NTNU.Curated, TRRUST, DoRothEA confidence A; PMID 19136250, 23157741]
- HNF4A (Hepatocyte nuclear factor 4-alpha) induces transcription of VEGFD [ExTRI, PAZAR, TFe, DoRothEA confidence A; PMID 16685460]
- NFKB1 (Nuclear factor NF-kappa-B p105 subunit) induces transcription of VEGFD [KEGG, TRRUST, DoRothEA confidence A; PMID 18941249]
- NR3C1 (Glucocorticoid receptor) induces transcription of VEGFD [HTRI, HTRIdb, DoRothEA confidence D; PMID 18199540]
- RELA (Transcription factor p65) induces transcription of VEGFD [KEGG, TRRUST, DoRothEA confidence A; PMID 18941249]
- Transcription factors without a cited paper, each regulates transcription of VEGFD: HIF1A [KEGG, RegNetwork, TRED, DoRothEA confidence A]; STAT1 [KEGG, PAZAR, DoRothEA confidence A]
- Binding partners, no direction known: CREB3 [KEGG]; EPAS1 [KEGG]; ETS1 [KEGG]; HLF [KEGG]; MYC [KEGG]; STAT3 [KEGG]

Intercellular roles and location: ecm, extracellular, intracellular, ligand, secreted
SIGNOR pathways: VEGF Signaling